# TDRD3 (tudor domain containing 3)

Organism: Homo sapiens
Source: CollecTRI2
Regulator class: transcription cofactor
Content: signed links from curated resources and from text mining of abstracts (ExTRI2); counts in brackets are statements of an increase or a decrease

Activated targets (3):
- TOP3B (DNA topoisomerase III beta): ExTRI2 (4 up, 1 down); PMID 27582462, 37980342
- AMH (anti-Mullerian hormone): ExTRI2; PMID 37417852
- DHX9 (DExH-box helicase 9): ExTRI2; PMID 34329467

Targets with no sign in the literature, given a positive sign by the database's default rules (1):
- USP9X (ubiquitin specific peptidase 9 X-linked): ExTRI2; PMID 28101374
